MNXR153673: Alpha-D-glucose cytidylyltransferase

Reaction: CTP (MNXM1103718) + D-glucopyranose 1-phosphate (MNXM1364212) = diphosphate (MNXM11) + CDP-glucose (MNXM731663)
Not balanced or not checked.
EC numbers: 2.7.7.33 (glucose-1-phosphate cytidylyltransferase)

The same reaction in each source database:
- BiGG G1PCTYT (Alpha-D-glucose cytidylyltransferase): Diphosphate + CDP-glucose = CTP C9H12N3O14P3 + D-Glucose 1-phosphate + H+
